Curated chemical-gene interactions, Comparative Toxicogenomics Database
Organism: Oreochromis niloticus

The compound results in increased activity of protein:
- CAT (PMID 20143450)
- G6PD (PMID 19058294)

The compound affects the activity of protein:
- CAT (PMID 16581305)

Interactions in context:
- the compound promotes the reaction [Zinc results in increased activity of CAT protein] (PMID 20143450)
- [the compound co-treated with Zinc] results in increased activity of G6PD protein (PMID 20143450)
- [Zinc co-treated with the compound] results in increased activity of G6PD protein (PMID 19058294)

Effects on cell and tissue processes:
- the compound results in increased glutathione biosynthetic process, in Liver (PMID 19058294)
- the compound results in increased glutathione biosynthetic process, in Gills (PMID 19058294)
- [Zinc co-treated with the compound] results in increased glutathione biosynthetic process, in Gills (PMID 19058294)
- [Zinc co-treated with the compound] results in increased glutathione biosynthetic process, in Liver (PMID 19058294)

Compound: Cadmium (MeSH D002104)
